IMA5, oligo-1,6-glucosidase IMA5 (Saccharomyces cerevisiae S288c)
============================================================

Lipid-related gene in the LIPID MAPS Proteome Database (LMP007491). Gene ID 853214. UniProt P40884.

Synonyms: -
EC Number: 3.2.1.10
KEGG pathways: Metabolic pathways; Starch and sucrose metabolism
BioCyc pathways: glycogen degradation
Reactome pathways: Amino acid transport across the plasma membrane
GO function: cation binding (IEA); oligo-1,6-glucosidase activity (IDA)
GO process: disaccharide catabolic process (IGI); maltose metabolic process (IEA)
Domains: Glycoside hydrolase superfamily; Glycoside hydrolase, catalytic domain; Glycoside hydrolase, family 13; Glycosyl hydrolase, family 13, all-beta; Glycosyl hydrolase, family 13, catalytic domain; Glycosyl hydrolase, family 13, subfamily, catalytic domain